Drug: Enzalutamide (JAN/USAN)
KEGG drug D10218
Also called: Xtandi (TN)

[Properties]
* Formula: C21H16F4N4O2S
* Exact mass: 464.0930
* Mol weight: 464.44

[Efficacy]
* Antineoplastic, Androgen receptor antagonist

[Diseases]
* Prostate cancer, castration-resistant

[Targets]
* NR3C4 (AR)

[Pathways of the targets]
* Pathways in cancer (hsa05200)
* Prostate cancer (hsa05215)

[Networks]
* Prostate cancer (nt06272)

[Metabolism]
* Enzyme: CYP2C8; CYP3A4

[Class]
* Antineoplastic
* DG01591  Androgen receptor antagonist
* DG01624  Flutamide-type antiandrogen
* Metabolizing enzyme substrate
* DG02918  CYP2C8 substrate
* DG01633  CYP3A/CYP3A4 substrate
* DG02913  CYP3A4 substrate

[Classification]
* Anatomical Therapeutic Chemical (ATC) classification > L ANTINEOPLASTIC AND IMMUNOMODULATING AGENTS > L02 ENDOCRINE THERAPY > L02B HORMONE ANTAGONISTS AND RELATED AGENTS > L02BB Anti-androgens > L02BB04 Enzalutamide
* USP drug classification > Antineoplastics > Antiandrogens > Enzalutamide
* Therapeutic category of drugs in Japan > 4  Agents affecting cellular function > 42  Antineoplastics > 429  Miscellaneous > 4291  Other Antitumors
* Drug groups > Antineoplastic > DG01591  Androgen receptor antagonist > DG01624  Flutamide-type antiandrogen
* Drug groups > Metabolizing enzyme substrate > DG02918  CYP2C8 substrate
* Drug groups > Metabolizing enzyme substrate > DG01633  CYP3A/CYP3A4 substrate > DG02913  CYP3A4 substrate
* Target-based classification of drugs > Nuclear receptors > Estrogen like receptors > 3-Ketosteroid receptor > NR3C4 (AR)
* New drug approvals in the USA [br08319.html] > New molecular entities and new therapeutic biological products
* New drug approvals in Europe [br08329.html] > European public assessment reports (EPAR) authorised medicine
* New drug approvals in Japan [br08318.html] > Drugs with new active ingredients
* New drug approvals in the USA, Europe and Japan [br08328.html] > Approval dates by FDA, EMA and PMDA
* Drug metabolizing enzymes and transporters [br08309.html] > Drug metabolizing enzymes

[Comment]
* Therapeutic category: 4291
* ATC code: L02BB04
* Product: D10218<JP/US>

[Cross-references]
* CAS: 915087-33-1
* PubChem: 163312249
